UDP-N-acetyl-alpha-D-glucosamine biosynthesis in Bartonella tribocorum (strain DSM 28219 / CCUG 45778 / CIP 105476 / IBS 506)

Class: Nucleotide-sugar biosynthesis

Sub-pathway: N-acetyl-alpha-D-glucosamine 1-phosphate from alpha-D-glucosamine 6-phosphate (route II)
Step 2 of 2: Bifunctional protein GlmU, gene glmU (BT_1367), UniProt A9IVJ6, EC 2.7.7.23, 2.3.1.157
  alpha-D-glucosamine 1-phosphate + acetyl-CoA = N-acetyl-alpha-D-glucosamine 1-phosphate + CoA + H(+) [RHEA:13725]
  N-acetyl-alpha-D-glucosamine 1-phosphate + UTP + H(+) = UDP-N-acetyl-alpha-D-glucosamine + diphosphate [RHEA:13509]
  Cofactors: Mg(2+)
  Location: Cytoplasm
  Evidence for the pathway: by sequence model

Sub-pathway: UDP-N-acetyl-alpha-D-glucosamine from N-acetyl-alpha-D-glucosamine 1-phosphate
Step 1 of 1: Bifunctional protein GlmU, gene glmU (BT_1367), UniProt A9IVJ6, EC 2.7.7.23, 2.3.1.157
  alpha-D-glucosamine 1-phosphate + acetyl-CoA = N-acetyl-alpha-D-glucosamine 1-phosphate + CoA + H(+) [RHEA:13725]
  N-acetyl-alpha-D-glucosamine 1-phosphate + UTP + H(+) = UDP-N-acetyl-alpha-D-glucosamine + diphosphate [RHEA:13509]
  Cofactors: Mg(2+)
  Location: Cytoplasm
  Evidence for the pathway: by sequence model
